A human gene variant entry

Variations
- SNP –1639G>A; dbSNP: rs9923231

The variant described above: VKORC1 polymorphism for low warfarin dose phenotype
KEGG variant 79001v1, Homo sapiens
Type: 
Gene: VKORC1  vitamin K epoxide reductase complex subunit 1

References
- Owen RP et al. VKORC1 pharmacogenomics summary. Pharmacogenet Genomics 20:642-4 (2010) PMID:19940803
